Ortholog: Straboviridae exodeoxyribonuclease
KEGG ortholog K26049
Symbol: dexA
EC: 3.1.11.1

Functional classification
  KEGG Orthology (KO) > Brite Hierarchies > Viral protein families > Viral proteins
  Enzymes > 3. Hydrolases > 3.1  Acting on ester bonds > 3.1.11  Exodeoxyribonucleases producing 5'-phosphomonoesters > 3.1.11.1  exodeoxyribonuclease I
  Viral proteins > dsDNA viruses (phages) > Escherichia phage

Cross-references
  GO: 0008852

References
  Gauss P et al. The bacteriophage T4 dexA gene: sequence and analysis of a gene conditionally required for DNA replication. Mol Gen Genet 206:24-34 (1987) PMID:3553862
  Gruber H et al. Effect of DNA sequence and structure on nuclease activity of the DexA protein of bacteriophage T4. J Bacteriol 170:5830-6 (1988) PMID:3056918
